MNXR114992: protein-disulfide reductase

Reaction: NAD(P) + a protein with reduced L-cysteine residues = NAD(P)H + a protein with a disulfide bond
Not balanced or not checked.
Compounds:
- NAD(P) (MNXM137; metacycM:NAD-P-OR-NOP), C21H25N7O14P2*, charge -1, SMILES [*]O[C@@H]1[C@H](O)[C@@H](COP(=O)([O-])OP(=O)([O-])OC[C@H]2O[C@@H]([N+]3=CC=CC(C(N)=O)=C3)[C@H](O)[C@@H]2O)O[C@H]1N1C=NC2=C(N)N=CN=C21
- a protein with reduced L-cysteine residues (MNXM727801; metacycM:Protein-Red-Disulfides), C6H11N3O2S2*3, charge 0, SMILES [*]N[C@@H](CS)C(=O)N[*]N[C@@H](CS)C([*])=O
- NAD(P)H (MNXM162231; metacycM:NADH-P-OR-NOP), C21H26N7O14P2*, charge -2, SMILES [*]O[C@@H]1[C@H](O)[C@@H](COP(=O)([O-])OP(=O)([O-])OC[C@H]2O[C@@H](N3C=CCC(C(N)=O)=C3)[C@H](O)[C@@H]2O)O[C@H]1N1C=NC2=C1N=CN=C2N
- a protein with a disulfide bond (MNXM727799; metacycM:Protein-Ox-Disulfides), C6H9N3O2S2*3, charge 0, SMILES [*]N[C@H]1CSSC[C@@H](C([*])=O)N[*]NC1=O
EC numbers: 1.8.1.8 (protein-disulfide reductase)

The same reaction in each source database:
- MetaCyc 1.6.4.4-RXN: a protein with reduced L-cysteine residues + NAD(P)+ <= a protein with a disulfide bond + NAD(P)H + H+
